Pathway figure: The possible molecular mechanisms of pomegranate-mediated chemoprevention of experimental hepatocarcinogenesis in rats
Paper: Pomegranate Bioactive Constituents Suppress Cell Proliferation and Induce Apoptosis in an Experimental Model of Hepatocellular Carcinoma: Role of Wnt/β-Catenin Signaling Pathway. Deepak Bhatia, et al. Evid Based Complement Alternat Med. 2013;2013:371813. PMC3625556, F7
Candidate Homo sapiens genes, from OCR of the figure and alias matching: CTNNB1, CCND1, BAX
Candidate Mus musculus genes, from OCR of the figure and alias matching: Ctnnb1, Ccnd1, Bax

Caption: Schematic representation of the possible molecular mechanisms of pomegranate-mediated chemoprevention of experimental hepatocarcinogenesis in rats. COX-2: cyclooxygenase-2; DENA: diethylnitrosamine; HCC: hepatocellular carcinoma; NF-κB: nuclear factor-κB. DENA simultaneously activates Wnt/β-catenin and NF-κB signaling pathways, which in turn, result in an elevated expression of target genes, including cyclin D1, COX-2, and Bcl-2 and reduced expression of Bax. All these features contribute to accelerated hepatocyte proliferation and evasion of apoptosis, which results in development of preneoplastic lesions and subsequently HCC. Pomegranate phytochemicals block interconnected Wnt/β-catenin and NF-κB signaling pathways, which lead to antiproliferative and proapoptotic effects contributing to chemoprevention of HCC. ↓: Activation and ⊥: downregulation. 1 and 2 indicate results of this study and that from [], respectively.
